Possible Homo sapiens genes, matched automatically to the figure's text: HMGB3, HMGB2, PGM3, HBS1L, AP2S1, PGM2

Caption: Proposed models for ethylene signaling networks. A, a model of the ethylene signaling network is reconstructed by integrating the phosphoproteins regulated by either ethylene or CTR1 protein with the well-known linear ethylene signaling pathway. B, dual-and-opposing effect of ethylene on arginine/serine-rich splicing factor (ATRSP41, AT5G52040). C, dual-and-opposing effect of ethylene on plasma membrane intrinsic protein 2A (PIP2A, AT3G53420). D, dual-and-opposing effect of CTR1 on light harvesting chlorophyll A/B binding protein 1.1 (LHCB1.1, AT1G29920). E, dual-and-opposing effect of ethylene on flowering gene bHLH 3 (FBH3, AT1G51140). Octagons, circles, boxes, and hexagons represent receptors, kinases, phosphatases, and other components of the ethylene signaling network, respectively. Arrows represent positive effects, whereas stop ends represent negative effects. Red and gray lines represent protein phosphorylation and protein dephosphorylation, respectively, and cyan lines represent the regulation of gene expression. Black line represents the effect on the synthesis of hormones. Solid lines represent direct regulation, and double solid lines represent direct or indirect regulation. Dashed lines represent putative interactions. A dashed line with a question mark means the regulation is assumed.
Paper: Stable Isotope Metabolic Labeling-based Quantitative Phosphoproteomic Analysis of Arabidopsis Mutants Reveals Ethylene-regulated Time-dependent Phosphoproteins and Putative Substrates of Constitutive Triple Response 1 Kinase . Zhu Yang, et al. Mol Cell Proteomics. 2013 Dec;12(12):3559-3582. PMC3861708, F7
Pathway figure: Proposed models for ethylene signaling networks
